DDK (DDK [nucleoplasm])
Signalling relations curated in SPIKE. Organism: Homo sapiens.
Generated from Reactome DDK__nucleoplasm_1

Complex with members: DBF4, CDC7